# NarP regulon

Organism: Mannheimia succiniciproducens MBEL55E
Source: RegPrecise 3
Regulator type: Transcription factor
Regulation mode: activator (repressor)
Size: 48 genes in 17 operons
Method: comparative genomics reconstruction; positions are relative to the first gene's start codon

Regulated operons:
Operon frdA-frdB-frdC-frdD
  Site: TCACTTTTTTGAGGTA at -155 (score 4.4)
  frdA (MS1652): Fumarate reductase subunit A (EC 1.3.5.4)
  frdB (MS1653): Fumarate reductase subunit B (EC 1.3.5.4)
  frdC (MS1654): Fumarate reductase subunit C (EC 1.3.5.4)
  frdD (MS1655): Fumarate reductase subunit D (EC 1.3.5.4)
Operon mdh
  Sites: TAACTATTTTTAGTTA at -154 (score 5); TACCAATTTCAAGTTA at -42 (score 3.9)
  mdh (MS1266): Malate dehydrogenase (EC 1.1.1.37)
Operon pckA
  Site: TAACATTTTTTAGGTA at -80 (score 4.5)
  pckA (MS2293): Phosphoenolpyruvate carboxykinase (EC 4.1.1.49)
Operon torY-torZ
  Site: TAACTATAAGTAGTTA at -51 (score 4.6)
  torY (MS0587): Biotin sulfoxide reductase, cytochrome c-type
  torZ (MS0588): Biotin sulfoxide reductase
Operon cydA-cydB
  Site: TAACTTTATGGGGTGA at -133 (score 4.4)
  cydA (MS0715): Cytochrome d ubiquinol oxidase subunit I (EC 1.10.3.-)
  cydB (MS0716): Cytochrome d ubiquinol oxidase subunit II (EC 1.10.3.-)
Operon arcA
  Site: TAACTAATTTTTATTA at -32 (score 4.1)
  arcA (MS1504): Anaerobic metabolism transcriptional regulator arcA, OmpR family
Operon norB-norB
  Site: TACTTATTTTTAAGTG at -138 (score 4.2)
  norB (MS0293): Nitric-oxide reductase (EC 1.7.99.7), quinol-dependent
  norB (MS0294): Nitric-oxide reductase (EC 1.7.99.7), quinol-dependent
Operon ompW
  Site: TAACCTATTATTGGTA at -78 (score 4.1)
  ompW (MS0740): Outer membrane protein W precursor
Operon ccmA-ccmB-ccmC-ccmD-ccmE-ccmF-ccmG-ccmH-ccmH
  Site: CACCTCTAAAGAGGTA at -103 (score 4.1)
  ccmA (MS0601): ABC transporter involved in cytochrome c biogenesis, ATPase component CcmA
  ccmB (MS0602): ABC transporter involved in cytochrome c biogenesis, CcmB subunit
  ccmC (MS0603): Cytochrome c-type biogenesis protein CcmC, putative heme lyase for CcmE
  ccmD (MS0604): Cytochrome c-type biogenesis protein CcmD, interacts with CcmCE
  ccmE (MS0605): Cytochrome c-type biogenesis protein CcmE, heme chaperone
  ccmF (MS0606): Cytochrome c heme lyase, subunit CcmF
  ccmG (MS0607): Cytochrome c-type biogenesis protein CcmG/DsbE, thiol:disulfide oxidoreductase
  ccmH (MS0608): Cytochrome c heme lyase, subunit CcmH
  ccmH (MS0609): Cytochrome c heme lyase, subunit CcmH
Operon nqrA-nqrB-nqrC-nqrD-nqrE-nqrF
  Sites: TTCCCTATTTTAGTTA at -278 (score 4.1); TAATTTTATTTGGTTG at -159 (score 4.2)
  nqrA (MS0309): Na(+)-translocating NADH-quinone reductase, subunit A (EC 1.6.5.-)
  nqrB (MS0308): Na(+)-translocating NADH-quinone reductase, subunit B (EC 1.6.5.-)
  nqrC (MS0307): Na(+)-translocating NADH-quinone reductase, subunit C (EC 1.6.5.-)
  nqrD (MS0306): Na(+)-translocating NADH-quinone reductase, subunit D (EC 1.6.5.-)
  nqrE (MS0305): Na(+)-translocating NADH-quinone reductase, subunit E (EC 1.6.5.-)
  nqrF (MS0304): Na(+)-translocating NADH-quinone reductase, subunit F (EC 1.6.5.-)
Operon nrfA-nrfB-nrfC-nrfD-nrfE
  Sites: TAACTAATTTAAGTTA at -268 (score 4.2); TAACTATAAAGAGGTA at -254 (score 4.6)
  nrfA (MS1819): Nitrite reductase, cytochrome c(552)
  nrfB (MS1818): Cytochrome c-type protein NrfB precursor
  nrfC (MS1817): Nitrite reductase, Fe-S center subunit
  nrfD (MS1816): Nitrite reductase, NrfD component
  nrfE (MS1815): Nitrite reductase, cytochrome c-type heme lyase subunit nrfE
Operon focA-pflB
  Site: TTACTCTATTTGGGTA at -206 (score 4.3)
  focA (MS0400): Formate transporter, FNT family
  pflB (MS0401): Pyruvate formate-lyase (EC 2.3.1.54)
Operon dcuB
  Site: TAACTCTTTCGGGGAA at -22 (score 4.3)
  dcuB (MS1877): C4-dicarboxylate transporter
Operon napF-napD-napA-napG-napH-napB-napC
  Site: TACCCCTTTCGGGTTG at -91 (score 4.4)
  napF (MS2283): Periplasmic nitrate reductase, ferredoxin-type protein NapF
  napD (MS2282): Periplasmic nitrate reductase component NapD
  napA (MS2281): Periplasmic nitrate reductase precursor (EC 1.7.99.4)
  napG (MS2280): Periplasmic nitrate reductase, ferredoxin-type protein NapG
  napH (MS2279): Periplasmic nitrate reductase, polyferredoxin NapH
  napB (MS2278): Nitrate reductase cytochrome c550-type subunit
  napC (MS2277): Cytochrome c-type protein NapC
Operon lctP
  Site: CACCTCTTTATTATTA at -172 (score 3.8)
  lctP (MS0753): L-lactate permease
Operon eno
  Site: TACCCATTTTAGATTA at -34 (score 3.9)
  eno (MS0256): Enolase (EC 4.2.1.11)
Operon hcp-hcr
  Site: TACCTGTTAAGAGGTA at -156 (score 4.4)
  hcp (MS0291): Hydroxylamine reductase (EC 1.7.-.-)
  hcr (MS0292): NADH oxidoreductase hcr (EC 1.-.-.-)

Biological process: Nitrate and nitrite respiration
Effector: Nitrite; Nitrate
Regulator family: LuxR
Regulator locus tag: MS0278
Regulog: NarP - Pasteurellales
